Possible Homo sapiens genes, matched automatically to the figure's text: SOX9, TRAIP, CPEB3

Caption: Working model for the oncogenic SOX9-TRAIP-CPEB3-mTORC1 axis in gastric cancer progression. In gastric cancer (GC) cells, the aberrantly expressed oncogenic transcription factor SOX9 directly binds to the promoter of the E3 ubiquitin ligase TRAIP, driving its transcriptional upregulation. The resulting overexpression of TRAIP leads to the specific recognition and poly-ubiquitylation of the tumor suppressor CPEB3. This ubiquitination marks CPEB3 for proteasomal degradation, resulting in a significant reduction of its protein levels. The loss of CPEB3 relieves its inherent translational repression of key oncogenic targets, leading to the disinhibition and subsequent hyperactivation of the mTORC1 signaling pathway. Ultimately, the sustained activation of mTORC1 promotes critical malignant phenotypes, including enhanced cell proliferation and invasion, thereby driving the progression of gastric cancer. This model delineates a complete and hierarchical signaling cascade linking a master transcriptional regulator (SOX9) to the post-translational machinery (TRAIP) and a core metabolic signaling hub (mTORC1)
Paper: Oncogenic SOX9-TRAIP signaling drives gastric cancer progression by mediating the degradation of the CPEB3-mTORC1 tumor suppressor axis. Yun Zhou, et al. World J Surg Oncol. 2026;24(NA). PMC13101362, F8
Pathway figure: Working model for the oncogenic SOX9-TRAIP-CPEB3-mTORC1 axis in gastric cancer progression
